Amoxapine
Rattus norvegicus, Comparative Toxicogenomics Database, MeSH D000657

Amoxapine results in decreased expression of protein:
- Tac1 (PMID 8955926)

Effects on cell and tissue processes:
- Amoxapine results in decreased spike train, in Brain, Neurons (PMID 29432603)
